EC 1.11.1.11: L-ascorbate peroxidase (BRENDA) (part 7 of 11)
Reaction: 2 L-ascorbate +

Localisation (continued):
- cytosol; Vicia faba, Vicia sativa, Pisum sativum, Glycine max, Arachis hypogaea, Medicago sativa, Lupinus albus, Vigna unguiculata, Trifolium subterraneum, Alnus rubra, Euglena gracilis, Brassica rapa, Raphanus sativus, Camellia sinensis, Galdieria sulphuraria, Galdieria partita, Gossypium hirsutum, Oryza sativa, Arabidopsis thaliana, Cenchrus americanus, Solanum lycopersicum, Panicum virgatum, Oryza sativa Japonica Group, Jatropha curcas, Panax ginseng, Nicotiana tabacum, Populus tomentosa, Apium graveolens, Dicranum scoparium, Cucumis metulifer, Rhus chinensis, Populus trichocarpa, Physcomitrium patens [Dalton 1987, Shigeoka 1980a, Dalton 1996, Ishikawa 1996, Marquez 1996, Ohya 1997, Kvaratskhelia 1997, Lloyd Raven 2001, Lad 2002, Metcalfe 2004, Sharp 2003, Pipirou 2007, Efimov 2007, Ishikawa 2008, Li 2007, Shi 2008, Lu 2007b, Badyal 2008, Koussevitzky 2008, Reddy 2009, Najami 2008, Qin 2008, Maruta 2012, Kovacs 2013, Singh 2014]
- cytosol; further papers [Zhang 2015, Sukweenadhi 2017, de Pinto 2013, Zhang 2013, Cao 2017, Hartmann 2019, Liu 2019, Onele 2021, Denli 2020, Guo 2020, Kaur 2021, Turner 2018, Ma 2019, Chen 2021, Li 2020, Wu 2019]
- cytosol (54% of the total APX activity is presumed to be cytosolic APX); Pallavicinia lyellii [Sajitha Rajan 2010]
- cytosol (APX becomes mature in the cytosol after processing of the precursor); Euglena gracilis [Ishikawa 2010]
- cytosol (APX1, APX2, APX3); Solanum pennellii [Najami 2008]
- cytosol (presence of two major non-plastid isozymes); Glycine max [Caldwell 1998]
- endoplasmic reticulum; Trypanosoma cruzi, Leishmania major [Wilkinson 2002, Ishikawa 2008]
- glyoxysome; Ricinus communis, Gossypium hirsutum [Karyotou 2005, Qin 2008]
- kinetoplast; Leptomonas seymouri, Crithidia thermophila, Novymonas esmeraldas [Skodova-Sverakova 2020]
- mitochondrial intermembrane space; Leishmania major [Dolai 2009, Dolai 2008]
- mitochondrion; Leishmania major, Arabidopsis thaliana, Oryza sativa Japonica Group, Chlamydomonas reinhardtii, Physcomitrium patens, Populus trichocarpa [Dolai 2009, Dolai 2008, Wu 2019]
- mitochondrion (enzyme is closely associated with mitochondrial membranes); Trypanosoma cruzi [Hugo 2017]
- mitochondrion (inside, either bound to the inner membrane or in the matrix); Solanum tuberosum [De Leonardis 2000]
- peroxisome; Avicennia marina, Hordeum vulgare, Solanum lycopersicum, Populus tomentosa, Physcomitrium patens, Arabidopsis thaliana, Populus trichocarpa, Oryza sativa Japonica Group [Kavitha 2008, Xu 2008, Najami 2008, Li 2009, Wu 2019]
- peroxisome (APX4, APX5); Solanum pennellii [Najami 2008]
- plasma membrane (enzyme is associated with plasma membrane); Trypanosoma cruzi [Hugo 2017]
- thylakoid; Solanum lycopersicum, Populus tomentosa [Tripathi 2016, Li 2021]
- thylakoid membrane membrane-bound; Arabidopsis thaliana [Kameoka 2021]

Source tissue:
- APX activity is highest in the leaf blades and tends to be higher in older than in younger plant parts; Oryza sativa [Hartmann 2019]
- RcAPX is found in all tested tissues with highest amounts in young petioles. Enzyme RcAPX shows differential expression in different tissues at various developmental stages. RcAPX expression is significantly suppressed by galls, Galla chinensis, resulting from the galling aphid Schlechtendalia chinensis parasitizing the vein or compound leaves of Rhus chinensis; Rhus chinensis [Ma 2019]
- ascorbate peroxidase is not detected in dry mature seed; Hordeum vulgare [Bonsager 2010]
- eight APX isozymes are expressed differently in root, leaf, panicle, anther, pistil and seed; Oryza sativa Japonica Group [Wu 2019]
- eight APX isozymes are expressed differently in root, leaf, panicle, anther, pistil and seed. High expression level of isozyme OsAPX1; Oryza sativa Japonica Group [Wu 2019]
- eight APX isozymes are expressed differently in root, leaf, panicle, anther, pistil and seed. High expression level of isozyme OsAPX2; Oryza sativa Japonica Group [Wu 2019]
- expression in all tissues, level of expression varies considerably; Jatropha curcas [Chen 2015a]
- the constitutive expression of APX6 is restricted to old and dying cells and absent in younger tissues; Arabidopsis thaliana [Chen 2021]
- transcriptomic analysis, the organisms possesses kinetoplastid-specific hAPX-CCP. Gene expression shows the highest number of transcripts at 14°C and its decrease with elevated temperature; Leptomonas seymouri [Skodova-Sverakova 2020]
- anther; Oryza sativa Japonica Group [Wu 2019]
- apical meristem (high expression level); Oryza sativa Japonica Group [Zhang 2013]
- bud (during endormancy breaking, Apx activity decreases from deepest period to mid-breaking period, but then increases rapidly during ate-breaking period); Pyrus pyrifolia [Takemura 2015]
- callus; Populus tomentosa [Li 2021]
- carpel; Oryza sativa Japonica Group [Wu 2019]
- coleoptile; Zea mays [Koshiba 1993]
- commercial preparation; Glycine max [Hwang 2016, Chen 2015b]
- cotton fibre (GhAPX1 is highly expressed in wild-type 5-day postanthesis fibres with much lower transcript levels in the fuzzless-lintless mutant ovules. GhAPX1 expression is upregulated in response to an increase in cellular H2O2 and ethylene); Gossypium hirsutum [Li 2007]
- cotton fibre (cotton bolls); Gossypium hirsutum [Guo 2020]
- embryo; Hordeum vulgare [Bonsager 2010]
- fat body (55.6% relative activity to salivary gland); Helicoverpa zea [Mathews 1997]
- flower; Brassica napus [Liu 2010]
- flower (high expression level); Oryza sativa Japonica Group [Zhang 2013]
- fruit; Solanum pennellii, Solanum lycopersicum [Najami 2008]
- fruit (green mature banana fruit approximately 110 days after anthesis, harvested from an orchard in Guangzhou, Guangdong province, China. MaMsrB2 and MaAPX1 are isolated from a banana transcriptome database. Their transcript levels in the peel during fruit ripening and senescence are investigated by quantitative real-time PCR expression analysis); Musa acuminata [Xiao 2021]
- guard cell; Gossypium hirsutum [Guo 2020]
- hypocotyl (presence of two major non-plastid isozymes); Glycine max [Caldwell 1998]
- internode (high expression level); Oryza sativa Japonica Group [Zhang 2013]
- leaf; Triticum aestivum, Spinacia oleracea, Nicotiana tabacum, Brassica rapa, Camellia sinensis, Zea mays, Oryza sativa, Arabidopsis thaliana, Populus tomentosa, Stylosanthes guianensis, Cenchrus americanus, Solanum pennellii, Solanum lycopersicum, Cyanidioschyzon merolae, Populus simonii x Populus pyramidalis, Beta vulgaris, Apium graveolens, Gossypium hirsutum, Musa x paradisiaca, Rhus chinensis, Oryza sativa Japonica Group [Kelly 1979, Nakano 1987, Durner 1995, Ishikawa 1996, Kvaratskhelia 1997, Pandey 2002, Sharma 2004, Kangasjaervi 2008, Lu 2007a, Zhou 2009, Reddy 2009, Najami 2008, Hirooka 2009, Hu 2009, Dunajska-Ordak 2013, Liu 2019, Guo 2020, Yadav 2019, Li 2021, Ma 2019, Ma 2021, Wu 2019]
- leaf (APX6 is nearly 4fold higher in late senescing leaves of 6.5-week-old plants compared with young green leaves of 4-week-old plants); Arabidopsis thaliana [Chen 2021]
- leaf (activity decreases during germination, strongly increases during callus induction and proliferation, and decreases during shoot and root induction); Argyrolobium roseum [Habib 2013]
- leaf (blades and sheaths); Oryza sativa [Hartmann 2019]
- leaf (expression levels are higher in leaves than in roots or stems); Populus tomentosa [Cao 2017]
- leaf (high expression level. Isoform Apx1 expression level is higher compared to isoform Apx2); Panax ginseng [Sukweenadhi 2017]
- leaf (highest expression level); Jatropha curcas [Chen 2015a]
- leaf (isoform Apx1 expression level is higher compared to isoform Apx2); Panax ginseng [Sukweenadhi 2017]
- leaf (low expression level at blade sheath, high expression level at blade ear); Oryza sativa Japonica Group [Zhang 2013]
- leaf (presence of two major non-plastid isozymes); Glycine max [Caldwell 1998]
- leaf (salt stressed leaves); Avicennia marina [Kavitha 2008]
- leaf (the gene expression profile of CsAPX1 encoding ascorbate peroxidase (APX) is regulated by light/dark conditions. AsA accumulation and APX activity are suppressed by light/dark conditions); Camellia sinensis [Li 2020]
- leaf (total APX activity, on a fresh weight basis, is stimulated only at 2 mM methyl viologen at 24 h, but dropps at higher doses); Saccharum officinarum [Chagas 2008]
- leaf (young leaves contain low amounts of enzyme, in mature green leaves, small amounts of the enzyme are distributed in vascular systems, in particular in companion cells); Zea mays [Koshiba 1993]
- malpighian tubule (31.1% relative activity to salivary gland); Helicoverpa zea [Mathews 1997]
- mesocotyl; Zea mays [Koshiba 1993]
- midgut (20% relative activity to salivary gland); Helicoverpa zea [Mathews 1997]
- panicle; Oryza sativa Japonica Group [Wu 2019]
- petal; Solanum pennellii [Najami 2008]
- petiole; Rhus chinensis [Ma 2019]
- root; Zea mays, Raphanus sativus, Populus tomentosa, Solanum pennellii, Solanum lycopersicum, Oryza sativa, Rhus chinensis, Oryza sativa Japonica Group [Koshiba 1993, Ohya 1997, Lu 2007a, Najami 2008, Hong 2008, Hartmann 2019, Ma 2019, Ma 2021, Wu 2019]
- root (activity decreases during germination, strongly increases during callus induction and proliferation, and decreases during shoot and root induction); Argyrolobium roseum [Habib 2013]
- root (expression levels are higher in leaves than in roots or stems); Populus tomentosa [Cao 2017]
- root (low expression level); Oryza sativa Japonica Group [Zhang 2013]
- root (nodules); Vicia faba, Vicia sativa, Pisum sativum, Glycine max, Arachis hypogaea, Medicago sativa, Lupinus albus, Vigna unguiculata, Trifolium subterraneum, Alnus rubra [Dalton 1987, Dalton 1996, Caldwell 1998, Jones 1998]
- root (of seedlings. NaCl-enhanced expression of OsAPx8 in rice roots is mediated through an accumulation of abscisic acid. Na+ but not Cl- is required for enhancing OsAPx8 expression. H2O2 is not involved in the regulation of NaCl-induced OsAPx8 expression in rice roots); Oryza sativa [Hong 2007]
- root (of seedlings. No significant increase due to NaCl can be detected in the expression of OsAPx1); Oryza sativa [Hong 2007]
- root (of seedlings. No significant increase due to NaCl can be detected in the expression of OsAPx2); Oryza sativa [Hong 2007]
- root (of seedlings. No significant increase due to NaCl can be detected in the expression of OsAPx3); Oryza sativa [Hong 2007]
- root (of seedlings. No significant increase due to NaCl can be detected in the expression of OsAPx4); Oryza sativa [Hong 2007]
- root (of seedlings. No significant increase due to NaCl can be detected in the expression of OsAPx5); Oryza sativa [Hong 2007]
- root (of seedlings. No significant increase due to NaCl can be detected in the expression of OsAPx6); Oryza sativa [Hong 2007]
- root (of seedlings. The expression of OsAPx7 is not affected by 150 mM and 200 mM NaCl, but is 40% decreased by 300 mM NaCl); Oryza sativa [Hong 2007]
- root (presence of two major non-plastid isozymes); Glycine max [Caldwell 1998]
- root nodule; Glycine max [Keyster 2011]
- salivary gland (highest activity); Helicoverpa zea [Mathews 1997]
- seed; Zea mays, Oryza sativa Japonica Group [Koshiba 1993, Wu 2019]
- seed (germinating); Ricinus communis [Karyotou 2005]
- seedling; Arabidopsis thaliana, Cenchrus americanus, Oryza sativa, Hordeum vulgare, Populus trichocarpa, Oryza sativa Japonica Group, Physcomitrium patens [Koussevitzky 2008, Reddy 2009, Hong 2008, Bonsager 2010, Kaur 2021, Wu 2019]
- seedling (cAPX 2 is involved in flooding stress responses in young soybean seedlings); Glycine max [Shi 2008]
- seedling (root of seedling, increase in enzyme activity after treatment with NaCl or H2O2, inhibition of enzyme accumulation by diphenyleneiodinium chloride or imidazole, but not by dimethylthiourea); Oryza sativa [Tsai 2005]
- seedling (root. NaCl-enhanced expression of OsAPx8 in rice roots is mediated through an accumulation of abscisic acid. Na+ but not Cl- is required for enhancing OsAPx8 expression. H2O2 is not involved in the regulation of NaCl-induced OsAPx8 expression in rice roots); Oryza sativa [Hong 2007]
- seedling (root. No significant increase due to NaCl can be detected in the expression of OsAPx1); Oryza sativa [Hong 2007]
- seedling (root. No significant increase due to NaCl can be detected in the expression of OsAPx2); Oryza sativa [Hong 2007]
- seedling (root. No significant increase due to NaCl can be detected in the expression of OsAPx3); Oryza sativa [Hong 2007]
- seedling (root. No significant increase due to NaCl can be detected in the expression of OsAPx4); Oryza sativa [Hong 2007]
- seedling (root. No significant increase due to NaCl can be detected in the expression of OsAPx5); Oryza sativa [Hong 2007]
- seedling (root. No significant increase due to NaCl can be detected in the expression of OsAPx6); Oryza sativa [Hong 2007]
- seedling (root. The expression of OsAPx7 is not affected by 150 mM and 200 mM NaCl, but is 40% decreased by 300 mM NaCl); Oryza sativa [Hong 2007]
- shoot; Pisum sativum [Gerbling 1984, Kelly 1979, Marquez 1996]
- stamen; Solanum pennellii [Najami 2008]
- stem; Populus tomentosa, Solanum lycopersicum [Lu 2007a, Najami 2008]
- stem (activity decreases during germination, strongly increases during callus induction and proliferation, and decreases during shoot and root induction); Argyrolobium roseum [Habib 2013]
- stem (expression levels are higher in leaves than in roots or stems); Populus tomentosa [Cao 2017]
- stem (high expression level); Panax ginseng [Sukweenadhi 2017]
- stem (lowest expression level); Jatropha curcas [Chen 2015a]
- thallus; Riccia fluitans, Pallavicinia lyellii, Dicranum scoparium [Burritt 2008, Sajitha Rajan 2010, Onele 2021]
- tuber; Solanum tuberosum [De Leonardis 2000]

References:
[Dalton 1987] Dalton, D.A.; Hanus, F.J.; Russell, S.A.; Evans, H.J. Purification, properties, and distribution of ascorbate peroxidase in legume root nodules (1987), Plant Physiol., 83, 789-794.
[Gerbling 1984] Gerbling, K.P.; Kelly, G.J.; Fischer, K.H.; Latzko, E. Partial purification an properties of soluble ascorbate peroxidases from pea leaves (1984), J. Plant Physiol., 115, 59-67.
[Shigeoka 1980a] Shigeoka, S.; Nakano, Y.; Kitaoka, S. Metabolism of hydrogen peroxide in Euglena gracilis Z by L-ascorbic acid peroxidase (1980), Biochem. J., 186, 377-380.
[Kelly 1979] Kelly, G.J.; Latzko, E. Soluble ascorbate peroxidase (1979), Naturwissenschaften, 66, 67-68.
[Nakano 1987] Nakano, Y.; Asada, K. Purification of ascorbate peroxidase in spinach chloroplasts; its inactivation in ascorbate-depleted medium and reactivation by monodehydroascorbate radical (1987), Plant Cell Physiol., 28, 131-140.
[Koshiba 1993] Koshiba, T. Cytosolic ascorbate peroxidase in seedlings and leaves of maize (Zea mays) (1993), Plant Cell Physiol., 34, 713-721.
[Durner 1995] Durner, J.; Klessig, D.F. Inhibition of ascorbate peroxidase by salicylic acid and 2,6-dichloroisonicotinic acid, two inducers of plant defense responses (1995), Proc. Natl. Acad. Sci. USA, 92, 11312-11316.
[Dalton 1996] Dalton, D.A.; Diaz del Castillo, L.; Kahn, M.L.; Joyner, S.L.; Chatfield, J.M. Heterologous expression and characterization of soybean cytosolic ascorbate peroxidase (1996), Arch. Biochem. Biophys., 328, 1-8.
[Ishikawa 1996] Ishikawa, T.; Takeda, T.; Shigeoka, S. Purification and characterization of cytosolic ascorbate peroxidase from komatsuna (Brassica rapa) (1996), Plant Sci., 120, 11-18.
[Marquez 1996] Marquez, L.A.; Quitoriano, M.; Zilinskas, B.A.; Dunford, H.B. Kinetic and spectral properties of pea cytosolic ascorbate peroxidase (1996), FEBS Lett., 389, 153-156.
[Mathews 1997] Mathews, M.C.; Summers, C.B.; Felton, G.W. Ascorbate peroxidase: a novel antioxidant enzyme in insects (1997), Arch. Insect Biochem. Physiol., 34, 57-68.
[Ohya 1997] Ohya, T.; Morimura, Y.; Saji, H.; Mihara, T.; Ikawa, T. Purification and characterization of ascorbate peroxidase in roots of Japanese radish (1997), Plant Sci., 125, 137-145.
[Caldwell 1998] Caldwell, C.R.; Turano, F.J.; McMahon, M.B. Identification of two cytosolic ascorbate peroxidase cDNAs from soybean leaves and characterization of their products by functional expression in E. coli (1998), Planta, 204, 120-126.
[Kvaratskhelia 1997] Kvaratskhelia, M.; George, S.J.; Thorneley, R.N. Salicylic acid is a reducing substrate and not an effective inhibitor of ascorbate peroxidase (1997), J. Biol. Chem., 272, 20998-21001.
[Jones 1998] Jones, D.K.; Dalton, D.A.; Rosell, F.I.; Raven, E.L. Class I heme peroxidases: characterization of soybean ascorbate peroxidase (1998), Arch. Biochem. Biophys., 360, 173-178.
[De Leonardis 2000] De Leonardis, S.; Dipierro, N.; Dipierro, S. Purification and characterization of an ascorbate peroxidase from potato tuber mitochondria (2000), Plant Physiol. Biochem., 38, 773-779.
[Lloyd Raven 2001] Lloyd Raven, E.; Celik, A.; Cullis, P.M.; Sangar, R.; Sutcliffe, M.J. Engineering the active site of ascorbate peroxidase (2001), Biochem. Soc. Trans., 29, 105-111.
[Pandey 2002] Pandey, N.; Singh, A.K.; Pathak, G.C.; Sharma, C.P. Effect of zinc on antioxidant response in maize (Zea mays L.) leaves (2002), Indian J. Exp. Biol., 40, 954-956.
[Wilkinson 2002] Wilkinson, S.R.; Obado, S.O.; Mauricio, I.L.; Kelly, J.M. Trypanosoma cruzi expresses a plant-like ascorbate-dependent hemoperoxidase localized to the endoplasmic reticulum (2002), Proc. Natl. Acad. Sci. USA, 99, 13453-13458.
[Karyotou 2005] Karyotou, K.; Donaldson, R.P. Ascorbate peroxidase, a scavenger of hydrogen peroxide in glyoxysomal membranes (2005), Arch. Biochem. Biophys., 434, 248-257.
[Lad 2002] Lad, L.; Mewies, M.; Basran, J.; Scrutton, N.S.; Raven, E.L. Role of histidine 42 in ascorbate peroxidase. Kinetic analysis of the H42A and H42E variants (2002), Eur. J. Biochem., 269, 3182-3192.
[Metcalfe 2004] Metcalfe, C.L.; Ott, M.; Patel, N.; Singh, K.; Mistry, S.C.; Goff, H.M.; Raven, E.L. Autocatalytic formation of green heme: evidence for H2O2-dependent formation of a covalent methionine-heme linkage in ascorbate peroxidase (2004), J. Am. Chem. Soc., 126, 16242-16248.
[Tsai 2005] Tsai, Y.C.; Hong, C.Y.; Liu, L.F.; Kao, C.H. Expression of ascorbate peroxidase and glutathione reductase in roots of rice seedlings in response to NaCl and H2O2 (2005), J. Plant Physiol., 162, 291-299.
[Sharp 2003] Sharp, K.H.; Mewies, M.; Moody, P.C.; Raven, E.L. Crystal structure of the ascorbate peroxidase-ascorbate complex (2003), Nat. Struct. Biol., 10, 303-307.
[Sharma 2004] Sharma, P.; Dubey, R.S. Ascorbate peroxidase from rice seedlings: properties of enzyme isoforms, effects of stresses and protective roles of osmolytes (2004), Plant Sci., 167, 541-550.
[Kangasjaervi 2008] Kangasjaervi, S.; Lepistoe, A.; Haennikaeinen, K.; Piippo, M.; Luomala, E.M.; Aro, E.M.; Rintamaeki, E. Diverse roles for chloroplast stromal and thylakoid-bound ascorbate peroxidases in plant stress responses (2008), Biochem. J., 412, 275-285.
[Pipirou 2007] Pipirou, Z.; Bottrill, A.R.; Metcalfe, C.M.; Mistry, S.C.; Badyal, S.K.; Rawlings, B.J.; Raven, E.L. Autocatalytic formation of a covalent link between tryptophan 41 and the heme in ascorbate peroxidase (2007), Biochemistry, 46, 2174-2180.
[Efimov 2007] Efimov, I.; Papadopoulou, N.D.; McLean, K.J.; Badyal, S.K.; Macdonald, I.K.; Munro, A.W.; Moody, P.C.; Raven, E.L. The redox properties of ascorbate peroxidase (2007), Biochemistry, 46, 8017-8023.
[Ishikawa 2008] Ishikawa, T.; Shigeoka, S. Recent advances in ascorbate biosynthesis and the physiological significance of ascorbate peroxidase in photosynthesizing organisms (2008), Biosci. Biotechnol. Biochem., 72, 1143-1154.
[Hong 2007] Hong, C.Y.; Hsu, Y.T.; Tsai, Y.C.; Kao, C.H. Expression of ascorbate peroxidase 8 in roots of rice (Oryza sativa L.) seedlings in response to NaCl (2007), J. Exp. Bot., 58, 3273-3283.
[Lu 2007a] Lu, H.; Han, R.L.; Jiang, X.N. Heterologous expression and characterization of a proxidomal ascorbate peroxidase from Populus tomentosa (2007), Mol. Biol. Rep., 36, 21-27.
[Li 2007] Li, H.B.; Qin, Y.M.; Pang, Y.; Song, W.Q.; Mei, W.Q.; Zhu, Y.X. A cotton ascorbate peroxidase is involved in hydrogen peroxide homeostasis during fibre cell development (2007), New Phytol., 175, 462-471.
[Chagas 2008] Chagas, R.M.; Silveira, J.A.; Ribeiro, R.V.; Vitorello, V.A.; Carrer, H. Photochemical damage and comparative performance of superoxide dismutase and ascorbate peroxidase in sugarcane leaves exposed to paraquat-induced oxidative stress (2008), Pestic. Biochem. Physiol., 90, 181-188.
[Shi 2008] Shi, F.; Yamamoto, R.; Shimamura, S.; Hiraga, S.; Nakayama, N.; Nakamura, T.; Yukawa, K.; Hachinohe, M.; Matsumoto, H.; Komatsu, S. Cytosolic ascorbate peroxidase 2 (cAPX 2) is involved in the soybean response to flooding (2008), Phytochemistry, 69, 1295-1303.
[Lu 2007b] Lu, Z.; Liu, D.; Liu, S. Two rice cytosolic ascorbate peroxidases differentially improve salt tolerance in transgenic Arabidopsis (2007), Plant Cell Rep., 26, 1909-1917.
[Kavitha 2008] Kavitha, K.; Venkataraman, G.; Parida, A. An oxidative and salinity stress induced peroxisomal ascorbate peroxidase from Avicennia marina: Molecular and functional characterization (2008), Plant Physiol. Biochem., 46, 794-804.
[Burritt 2008] Burritt, D.J. The polycyclic aromatic hydrocarbon phenanthrene causes oxidative stress and alters polyamine metabolism in the aquatic liverwort Riccia fluitans L (2008), Plant Cell Environ., 31, 1416-1431.
[Badyal 2008] Badyal, S.K.; Metcalfe, C.L.; Basran, J.; Efimov, I.; Moody, P.C.; Raven, E.L. Iron oxidation state modulates active site structure in a heme peroxidase (2008), Biochemistry, 47, 4403-4409.
[Zhou 2009] Zhou, B.; Guo, Z. Calcium is involved in the abscisic acid-induced ascorbate peroxidase, superoxide dismutase and chilling resistance in Stylosanthes guianensis (2009), Biol. Plant., 53, 63-68.
[Xu 2008] Xu, W.; Shi, W.; Liu, F.; Ueda, A.; Takabe, T. Enhanced zinc and cadmium tolerance and accumulation in transgenic Arabidopsis plants constitutively overexpressing a barley gene (HvAPX1) that encodes a peroxisomal ascorbate peroxidase (2008), Botany, 86, 567-575.
[Dolai 2009] Dolai, S.; Yadav, R.K.; Pal, S.; Adak, S. Overexpression of mitochondrial Leishmania major ascorbate peroxidase shows enhanced tolerance to oxidative stress-induced programmed cell death and protein damage (2009), Eukaryot. Cell, 8, 1721-1731.
[Dolai 2008] Dolai, S.; Yadav, R.K.; Pal, S.; Adak, S. Leishmania major ascorbate peroxidase overexpression protects cells against reactive oxygen species-mediated cardiolipin oxidation (2008), Free Radic. Biol. Med., 45, 1520-1529.
[Koussevitzky 2008] Koussevitzky, S.; Suzuki, N.; Huntington, S.; Armijo, L.; Sha, W.; Cortes, D.; Shulaev, V.; Mittler, R. Ascorbate peroxidase 1 plays a key role in the response of Arabidopsis thaliana to stress combination (2008), J. Biol. Chem., 283, 34197-34203.
[Reddy 2009] Reddy, R.A.; Kumar, B.; Reddy, P.S.; Mishra, R.N.; Mahanty, S.; Kaul, T.; Nair, S.; Sopory, S.K.; Reddy, M.K. Molecular cloning and characterization of genes encoding Pennisetum glaucum ascorbate peroxidase and heat-shock factor: interlinking oxidative and heat-stress responses (2009), J. Plant Physiol., 166, 1646-1659.
[Najami 2008] Najami, N.; Janda, T.; Barriah, W.; Kayam, G.; Tal, M.; Guy, M.; Volokita, M. Ascorbate peroxidase gene family in tomato: Its identification and characterization (2008), Mol. Genet. Genomics, 279, 171-182.
[Li 2009] Li, Y.; Hai, R.; Du, X.; Jiang, X.; Lu, H. Over-expression of a Populus peroxisomal ascorbate peroxidase (PpAPX) gene in tobacco plants enhances stress tolerance (2009), Plant Breed., 128, 404-410.
[Hirooka 2009] Hirooka, S.; Misumi, O.; Yoshida, M.; Mori, T.; Nishida, K.; Yagisawa, F.; Yoshida, Y.; Fujiwara, T.; Kuroiwa, H.; Kuroiwa, T. Expression of the Cyanidioschyzon merolae stromal ascorbate peroxidase in Arabidopsis thaliana enhances thermotolerance (2009), Plant Cell Rep., 28, 1881-1893.
[Qin 2008] Qin, Y.M.; Hu, C.Y.; Zhu, Y.X. The ascorbate peroxidase regulated by H(2)O(2) and ethylene is involved in cotton fiber cell elongation by modulating ROS homeostasis (2008), Plant Signal. Behav., 3, 194-196.
[Hong 2008] Hong, C.Y.; Kao, C.H. NaCl-induced expression of ascorbate peroxidase 8 in roots of rice (Oryza sativa L.) seedlings is not associated with osmotic component (2008), Plant Signal. Behav., 3, 199-201.
[Hu 2009] Hu, Z.; Shen, Y.; Shen, F.; Su, X. Effects of feeding Clostera anachoreta on hydrogen peroxide accumulation and activities of peroxidase, catalase, and ascorbate peroxidase in Populus simonii × P. pyramidalis Opera 8277 leaves (2009), Acta Physiol. Plant., 2009, 1-8.
[Liu 2010] Liu, Z.; Yue, Y.; Xiang, J.; Wang, J.; Wu, J.; Li, X.; Yang, Y. Isolation of an ascorbate peroxidase in Brassica napus and analysis of its specific interaction with ATP6 (2010), Afr. J. Biotechnol., 9, 2050-2055.
[Ishikawa 2010] Ishikawa, T.; Tajima, N.; Nishikawa, H.; Gao, Y.; Rapolu, M.; Shibata, H.; Sawa, Y.; Shigeoka, S. Euglena gracilis ascorbate peroxidase forms an intramolecular dimeric structure: its unique molecular characterization (2010), Biochem. J., 426, 125-134.
[Bonsager 2010] Bonsager, B.C.; Shahpiri, A.; Finnie, C.; Svensson, B. Proteomic and activity profiles of ascorbate-glutathione cycle enzymes in germinating barley embryo (2010), Phytochemistry, 71, 1650-1656.
[Sajitha Rajan 2010] Sajitha Rajan, S.; Murugan, K. Purification and kinetic characterization of the liverwort Pallavicinia lyelli (Hook.) S. Gray. cytosolic ascorbate peroxidase (2010), Plant Physiol. Biochem., 48, 758-763.
[Maruta 2012] Maruta, T.; Inoue, T.; Noshi, M.; Tamoi, M.; Yabuta, Y.; Yoshimura, K.; Ishikawa, T.; Shigeoka, S. Cytosolic ascorbate peroxidase 1 protects organelles against oxidative stress by wounding- and jasmonate-induced H2O2 in Arabidopsis plants (2012), Biochim. Biophys. Acta, 1820, 1901-1907.
[Kovacs 2013] Kovacs, F.A.; Sarath, G.; Woodworth, K.; Twigg, P.; Tobias, C.M. Abolishing activity against ascorbate in a cytosolic ascorbate peroxidase from switchgrass (2013), Phytochemistry, 94, 45-52.
[Dunajska-Ordak 2013] Dunajska-Ordak, K.; Skorupa-Klaput, M.; Kurnik, K.; Tretyn, A.; Tyburski, J. Cloning and expression analysis of a gene encoding for ascorbate peroxidase and responsive to salt stress in beet (Beta vulgaris) (2013), Plant Mol. Biol. Rep., 32, 162-175.
[Keyster 2011] Keyster, M.; Klein, A.; Egbichi, I.; Jacobs, A.; Ludidi, N. Nitric oxide increases the enzymatic activity of three ascorbate peroxidase isoforms in soybean root nodules (2011), Plant Signal. Behav., 6, 38-43.
[Habib 2013] Habib, D.; Chaudhary, M.F.; Zia, M. The study of ascorbate peroxidase, catalase and peroxidase during in vitro regeneration of Argyrolobium roseum (2013), Appl. Biochem. Biotechnol., 172, 1070-1084 .
[Hwang 2016] Hwang, J.; Espenshade, P.J. Proximity-dependent biotin labelling in yeast using the engineered ascorbate peroxidase APEX2 (2016), Biochem. J., 473, 2463-2469 .
[Tripathi 2016] Tripathi, K.; Pandey, S.; Malik, M.; Sathelly, K.; Kaul, T. Molecular model of thylakoid membrane bound (SlAPX6) ascorbate peroxidase from Solanum lycopersicum (2016), Bioinformation, 12, 44-47 .
[Singh 2014] Singh, I.; Shah, K. Evidences for structural basis of altered ascorbate peroxidase activity in cadmium-stressed rice plants exposed to jasmonate (2014), Biometals, 27, 247-263 .
[Zhang 2015] Zhang, M.; Gong, M.; Yang, Y.; Li, X.; Wang, H.; Zou, Z. Improvement on the thermal stability and activity of plant cytosolic ascorbate peroxidase 1 by tailing hyper-acidic fusion partners (2015), Biotechnol. Lett., 37, 891-898 .
[Chen 2015a] Chen, Y.; Cai, J.; Yang, F.; Zhou, B.; Zhou, L. Ascorbate peroxidase from Jatropha curcas enhances salt tolerance in transgenic Arabidopsis (2015), Genet. Mol. Res., 14, 4838-4889 .
[Sukweenadhi 2017] Sukweenadhi, J.; Kim, Y.; Rahimi, S.; Silva, J.; Myagmarjav, D.; Kwon, W.; Yang, D. Overexpression of a cytosolic ascorbate peroxidase from Panax ginseng enhanced salt tolerance in Arabidopsis thaliana (2017), Plant Cell Tissue Organ Cult., 129, 337-350 .
[de Pinto 2013] de Pinto, M.C.; Locato, V.; Sgobba, A.; Romero-Puertas, M.D.; Gadadeta, C.; Delledonne, M.; De Gara, L. S-Nitrosylation of ascorbate peroxidase is part of programmed cell death signaling in tobacco Bright Yellow-2 cells (2013), Plant Physiol., 163, 1766-1775 .
[Takemura 2015] Takemura, Y.; Kuroki, K.; Jiang, M.; Matsumoto, K.; Tamura, F. Identification of the expressed protein and the impact of change in ascorbate peroxidase activity related to endodormancy breaking in Pyrus pyrifolia (2015), Plant Physiol. Biochem., 86, 121-129 .
[Zhang 2013] Zhang, Z.; Zhang, Q.; Wu, J.; Zheng, X.; Zheng, S.; Sun, X.; Qiu, Q.; Lu, T. Gene knockout study reveals that cytosolic ascorbate peroxidase 2(OsAPX2) plays a critical role in growth and reproduction in rice under drought, salt and cold stresses (2013), PLoS ONE, 8, e57472 .
[Chen 2015b] Chen, C.L.; Hu, Y.; Udeshi, N.D.; Lau, T.Y.; Wirtz-Peitz, F.; He, L.; Ting, A.Y.; Carr, S.A.; Perrimon, N. Proteomic mapping in live Drosophila tissues using an engineered ascorbate peroxidase (2015), Proc. Natl. Acad. Sci. USA, 112, 12093-12098 .
[Hugo 2017] Hugo, M.; Martinez, A.; Trujillo, M.; Estrada, D.; Mastrogiovanni, M.; Linares, E.; Augusto, O.; Issoglio, F.; Zeida, A.; Estrin, D.A.; Heijnen, H.F.; Piacenza, L.; Radi, R. Kinetics, subcellular localization, and contribution to parasite virulence of a Trypanosoma cruzi hybrid type A heme peroxidase (TcAPx-CcP) (2017), Proc. Natl. Acad. Sci. USA, 114, E1326-E1335 .
[Cao 2017] Cao, S.; Du, X.; Li, L.; Liu, Y.; Zhang, L.; Pan, X.; Li, Y.; Li, H.; Lu, H. Overexpression of Populus tomentosa cytosolic ascorbate peroxidase enhances abiotic stress tolerance in tobacco plants (2017), Russ. J. Plant Physiol., 64, 224-234 .
[Xiao 2021] Xiao, L.; Jiang, G.; Yan, H.; Lai, H.; Su, X.; Jiang, Y.; Duan, X. Methionine sulfoxide reductase B regulates the activity of ascorbate peroxidase of banana fruit (2021), Antioxidants (Basel), 10, 310 .
[Hartmann 2019] Hartmann, J.; Asch, F. Extraction, storage duration, and storage temperature affect the activity of ascorbate peroxidase, glutathione reductase, and superoxide dismutase in rice tissue (2019), Biology, 8, 70 .
[Liu 2019] Liu, J.X.; Feng, K.; Duan, A.Q.; Li, H.; Yang, Q.Q.; Xu, Z.S.; Xiong, A.S. Isolation, purification and characterization of an ascorbate peroxidase from celery and overexpression of the AgAPX1 gene enhanced ascorbate content and drought tolerance in Arabidopsis (2019), BMC Plant Biol., 19, 488 .
[Onele 2021] Onele, A.; Chasov, A.; Viktorova, L.; Minibayeva, F.; Beckett, R. Characterization and expression analysis of ascorbate peroxidase from the moss Dicranum scoparium during abiotic stresses (2021), Bryologist, 124, 68-84 .
[Denli 2020] Denli, Z.; Dogru, M.; Arabaci, G. Extraction, characterization and inhibition sensitivity of ascorbate peroxidase from kiwano (Cucumis metuliferus) (2020), Fresenius Environ. Bull., 29, 1516-1521 .
[Guo 2020] Guo, K.; Li, Z.; Tian, H.; Du, X.; Liu, Z.; Huang, H.; Wang, P.; Ye, Z.; Zhang, X.; Tu, L. Cytosolic ascorbate peroxidases plays a critical role in photosynthesis by modulating reactive oxygen species level in stomatal guard cell (2020), Front. Plant Sci., 11, 0000 .
[Kaur 2021] Kaur, S.; Prakash, P.; Bak, D.H.; Hong, S.H.; Cho, C.; Chung, M.S.; Kim, J.H.; Lee, S.; Bai, H.W.; Lee, S.Y.; Chung, B.Y.; Lee, S.S. Regulation of dual activity of ascorbate peroxidase 1 from Arabidopsis thaliana by conformational changes and posttranslational modifications (2021), Front. Plant Sci., 12, 678111 .
[Yadav 2019] Yadav, K.S.; Yadav, P.; Sharma, S.; Khare, S.K. Role of Musa paradisiaca ascorbate peroxidase in the transformation of methyl phenyl sulfide to its sulfoxide (2019), Int. J. Biol. Macromol., 122, 962-968 .
[Li 2021] Li, C.; Liu, Y.; Liu, X.; Mai, K.K.K.; Li, J.; Guo, X.; Zhang, C.; Li, H.; Kang, B.H.; Hwang, I.; Lu, H. Chloroplast thylakoid ascorbate peroxidase PtotAPX plays a key role in chloroplast development by decreasing hydrogen peroxide in Populus tomentosa (2021), J. Exp. Bot., 72, 4333-4354 .
[Turner 2018] Turner, D.D.; Lad, L.; Kwon, H.; Basran, J.; Carr, K.H.; Moody, P.C.E.; Raven, E.L. The role of Ala134 in controlling substrate binding and reactivity in ascorbate peroxidase (2018), J. Inorg. Biochem., 180, 230-234 .
[Ma 2019] Ma, W.; Yang, Y. Cloning, expression and purification of an ascorbate peroxidase gene from Rhus chinensis (2019), J. Plant Biochem. Biotechnol., 28, 223-229 .
[Skodova-Sverakova 2020] Skodova-Sverakova, I.; Zahonova, K.; Buckova, B.; Fuessy, Z.; Yurchenko, V.; Lukes, J. Catalase and ascorbate peroxidase in Euglenozoan protists (2020), Pathogens, 9, 317 .
[Kameoka 2021] Kameoka, T.; Okayasu, T.; Kikuraku, K.; Ogawa, T.; Sawa, Y.; Yamamoto, H.; Ishikawa, T.; Maruta, T. Cooperation of chloroplast ascorbate peroxidases and proton gradient regulation 5 is critical for protecting Arabidopsis plants from photo-oxidative stress (2021), Plant J., 107, 876-892 .
[Chen 2021] Chen, C.; Galon, Y.; Rahmati Ishka, M.; Malihi, S.; Shimanovsky, V.; Twito, S.; Rath, A.; Vatamaniuk, O.K.; Miller, G. Ascrobate peroxidase6 delays the onset of age-dependent leaf senescence (2021), Plant Physiol., 185, 441-456 .
[Li 2020] Li, H.; Liu, J.X.; Wang, Y.; Zhuang, J. The ascorbate peroxidase 1 regulates ascorbic acid metabolism in fresh-cut leaves of tea plant during postharvest storage under light/dark conditions (2020), Plant Sci., 296, 110500 .
[Ma 2021] Ma, Y.; Ren, X.; Liang, C. Exogenous Ca2+ enhances antioxidant defense in rice to simulated acid rain by regulating ascorbate peroxidase and glutathione reductase (2021), Planta, 254, 41 .
[Wu 2019] Wu, B.; Wang, B. Comparative analysis of ascorbate peroxidases (APXs) from selected plants with a special focus on Oryza sativa employing public databases (2019), PLoS ONE, 14, e0226543 .